Ephb2 (MGI:MGI:99611)
GO-CAM causal activity model. Organism: Mus musculus.

Annotated activities:
- Ephb2 has axon guidance receptor activity [direct assay: PMID 11532925]
- Ephb2 has ephrin receptor activity [direct assay: PMID 11780069]
- Ephb2 acts causally upstream of or within regulation of axonogenesis [direct assay: PMID 14988728]
- Ephb2 acts causally upstream of or within axon guidance [direct assay: PMID 11532925]
- Ephb2 acts causally upstream of or within retinal ganglion cell axon guidance (occurs in retinal ganglion cell) [direct assay: PMID 12971893]
- Ephb2 acts causally upstream of or within peptidyl-tyrosine phosphorylation [direct assay: PMID 17686994]
- Ephb2 acts causally upstream of or within cell surface receptor protein tyrosine kinase signaling pathway [direct assay: PMID 14988728]
- Ephb2 acts causally upstream of or within regulation of neuronal synaptic plasticity [mutant phenotype: PMID 11754835]
- Ephb2 acts causally upstream of or within ephrin receptor signaling pathway [direct assay: PMID 17310244]
- Ephb2 acts causally upstream of or within animal organ morphogenesis [mutant phenotype: PMID 15223334]
- Ephb2 acts causally upstream of or within learning [mutant phenotype: PMID 11754835]
- Ephb2 acts causally upstream of or within optic nerve morphogenesis [mutant phenotype: PMID 12971893]
- Ephb2 acts causally upstream of or within camera-type eye morphogenesis [mutant phenotype: PMID 12971893]
- Ephb2 acts causally upstream of or within positive regulation of long-term neuronal synaptic plasticity [mutant phenotype: PMID 11754836]
- Ephb2 acts causally upstream of or within cell morphogenesis [genetic interaction: PMID 17686994]
- Ephb2 acts causally upstream of or within protein phosphorylation (occurs in retinal ganglion cell) [direct assay: PMID 12971893]
- Ephb2 acts causally upstream of or within dendritic spine morphogenesis [direct assay: PMID 17310244]
- Ephb2 acts causally upstream of or within negative regulation of axonogenesis [direct assay: PMID 12971893]
- Ephb2 acts causally upstream of or within central nervous system projection neuron axonogenesis (occurs in retina) [mutant phenotype: PMID 12971893]
- Ephb2 has protein binding; input Ephb4; occurs in retina [physical interaction: PMID 12971893]
- Ephb2 has protein binding; input Grin1 [physical interaction: PMID 11754835]
- Ephb2 has protein binding; input Efnb2 [physical interaction: PMID 11780069]
- Ephb2 has signaling receptor activity [direct assay: PMID 11780069]
- Ephb2 has signaling receptor binding; input Grin1 [physical interaction: PMID 11754835]
- Ephb2 has transmembrane-ephrin receptor activity [author statement supported by traceable reference: PMID 11532925]
Other statements:
- Ephb2 (located in neuronal cell body (part of optic chiasma; part of retinal ganglion cell)) [direct assay: PMID 12971893]
- Ephb2 (located in plasma membrane) [author statement supported by traceable reference: PMID 11532925]